NEK1 (Homo sapiens): relations recorded in Comparative Toxicogenomics Database

NEK1 is affected by (-)-epigallocatechin 3-gallate [PMID 22079256]; 2-methylcholine [PMID 21179406]; 5-fluorouracil [PMID 16709241]; Arsenic Trioxide [PMID 22521957]; FR900359 [PMID 37730182]; Resveratrol [PMID 23557933]; Selenium [PMID 19244175]; Vitamin E [PMID 19244175]; all-trans-retinoic acid [PMID 33167477]; benzo[a]pyrene [PMID 20064835]; butanal [PMID 26079696]; caffeine [PMID 35688186]; chromium(6+) [PMID 30690063]; cobalt dichloride [PMID 19376846]; copper(II) sulfate [PMID 19549813]; cyclosporin A [PMID 20106945, 27989131]; diuron [PMID 35967413]; doxorubicin [PMID 29803840]; hydrogen peroxide [PMID 18951874]; methylmercury chloride [PMID 28001369]; paracetamol [PMID 22230336]; perfluorooctane-1-sulfonic acid [PMID 27153767]; potassium chromate [PMID 22079256, 22714537]; quercetin [PMID 21632981]; silicon dioxide [PMID 25351596].
NEK1 is affected by temozolomide [PMID 31758290]; testosterone enanthate [PMID 17440010]; valproic acid [PMID 29154799]; vorinostat [PMID 27188386].